bZIP transcription factor complex, ATF7-JUNB
Organism: Homo sapiens
Complex Portal accession: CPX-6787
Assembly: Heterodimer

Transcription factor complex which binds to a specific DNA consensus sequence to regulate transcription. The DNA recognition sequence depends on the composition of the bZIP dimer with the complex either binding to the preferred region of one of the partners or to a novel bZIP cognate site.

Properties: Dimerization is mediated by the basic leucine-zipper (bZIP) 60-80 amino acid domain, consisting of a highly conserved DNA binding basic region and a more diversified leucine zipper dimerization region. The latter domain adopts an alpha helical structure where leucine, or leucine-like, side chains line up on the same side of the helix and interact with the alpha helix of the leucine zipper of the other family member to enable dimer formation. DNA binding specificity appears to be linked to low-affinity binding sites which guide transcription factors to their cognate target sites.

Gene Ontology: DNA-binding transcription factor activity, RNA polymerase II-specific (GO:0000981); regulation of transcription by RNA polymerase II (GO:0006357); RNA polymerase II transcription regulatory region sequence-specific DNA binding (GO:0000977); RNA polymerase II transcription regulator complex (GO:0090575); nucleus (GO:0005634)

Components:
JUNB (Transcription factor JunB, UniProt P17275), 1 copy
ATF7 (Cyclic AMP-dependent transcription factor ATF-7, UniProt P17544), 1 copy

Evidence: physical interaction evidence used in manual assertion (ECO:0000353); intact:EBI-10891813
References: PMID 20102225, PMID 28186491, PMID 23661758